NHEJ1
Organism: Homo sapiens
Identifier: Q9H9Q4
Protein name: Non-homologous end-joining factor 1

Regulation collected from pathway and interaction resources:
- PRKDC (DNA-dependent protein kinase catalytic subunit) acts on NHEJ1 [BioGRID, HINT, PhosphoSite, REACH, SIGNOR, Sparser, iPTMnet; PMID 18644470, 31548606, 21037856, 23442139, 29562639]
- ATM (Serine-protein kinase ATM) acts on NHEJ1 [PhosphoSite, REACH, SIGNOR, iPTMnet; PMID 18644470, 18992362, 21037856]
- AKT1 (RAC-alpha serine/threonine-protein kinase) inhibits NHEJ1 [PhosphoSite, REACH, SIGNOR, Sparser, iPTMnet; PMID 25661488]
- BTRC+CUL1+SKP1 complex inhibits NHEJ1 [SIGNOR; PMID 25661488]
- XRCC5+XRCC6 complex activates NHEJ1 [SPIKE; PMID 17124166]
- Signalling regulators without a cited paper, each activates NHEJ1: NTRK1, TP53BP1 [Wang]
- Signalling regulators without a cited paper, each inhibits NHEJ1: RAP1A [Wang]
- AR (Androgen receptor) regulates transcription of NHEJ1 [HTRIdb; PMID 20610535]
- FOXP3 (Forkhead box protein P3) regulates transcription of NHEJ1 [HTRIdb; PMID 20554955]
- Phosphorylation at Ser55 by PRKDC [PhosphoSite]
- Phosphorylation at Ser132 by PRKDC [PhosphoSite]
- Phosphorylation at Thr181 by AKT1 [PhosphoSite, REACH, SIGNOR, Sparser; PMID 25661488]
- Ubiquitination at Thr181 by SKP1 [SIGNOR; PMID 25661488]; BTRC [SIGNOR; PMID 25661488]; CUL1 [SIGNOR; PMID 25661488]
- Phosphorylation at Thr223 by PRKDC [PhosphoSite]
- Phosphorylation at Ser245 by PRKDC [PhosphoSite, REACH, SIGNOR, Sparser; PMID 18644470, 21037856, 23442139, 29562639]
- Phosphorylation at Ser251 by ATM [PhosphoSite, REACH, SIGNOR; PMID 18644470, 18992362, 21037856]; PRKDC [PhosphoSite]
- Phosphorylation at Ser263 by PRKDC [PhosphoSite]
- Phosphorylation at Thr266 by PRKDC [PhosphoSite]
- Binding partners, no direction known: LIG4 [HINT, HPRD, IntAct; PMID 16439205, 31548606]; NHEJ1 [DIP, HINT, HPRD; PMID 21768349, 16439205, 18046455, 18158905, 21775435, 21936820, 33854234, 34352203, 37256947, 37256950, 37311458]

Intercellular roles and location: intracellular